Schematic diagram representation of some of the pathways regulated by HNF1a
A New Susceptibility Locus for Myocardial Infarction, Hypertension, Type 2 Diabetes Mellitus, and Dyslipidemia on Chromosome 12q24. Salma M. Wakil, et al. Dis Markers. 2014;2014:291419. PMC4098619, F1

Schematic diagram representation of some of the pathways regulated by HNF1a. AES: androgen receptor nuclear signaling, Wnt signalling pathway. CREBBP: Notch signaling pathways, signaling by Notch1. CTNNB1: androgen receptor nuclear signaling, Wnt signalling pathway. DYRK1B: glucose/energy metabolism. HDAC1: Notch signaling pathways, signaling by Notch1. HNF1a: maturity onset diabetes of the young (MODY), type II diabetes mellitus, presenilin action in Notch and Wnt signaling, and metabolism. PCBD1: metabolism. PCBD2: metabolism. PDX1: maturity onset diabetes of the young, type II diabetes mellitus. SLC2A2: maturity onset diabetes of the young, type II diabetes mellitus. TLE1: Wnt signaling pathway, signaling by Notch1, and presenilin action in Notch and Wnt signaling.

Automatic matches of the figure's words to Homo sapiens gene names (unchecked): PDX1, SLC2A2, CREBBP, PCBD2, CTNNB1, PCBD1
Automatic matches of the figure's words to Mus musculus gene names (unchecked): Pdx1, Slc2a2, Crebbp, Notch1, Pcbd2, Ctnnb1, Pcbd1
